echinocandin D (cpd34774) in ModelSEED biochemistry

formula C52H81N7O13, charge 0, mass 1012.251; SMILES CCCCC/C=C\C/C=C\CCCCCCCC(=O)N[C@H]1CCCNC(=O)[C@@H]2[C@@H](O)[C@@H](C)CN2C(=O)[C@H]([C@@H](C)O)NC(=O)[C@H]([C@H](O)Cc2ccc(O)cc2)NC(=O)[C@@H]2C[C@@H](O)CN2C(=O)[C@H]([C@@H](C)O)NC1=O; InChIKey AWKGNDBMYLFLDS-ORVOSXBPSA-N

MetaCyc CPD-17739

Formed in:
- CPD-17750 <=> H+ + ACP + echinocandin D (rxn45263)
Consumed in:
- 2 NADPH + 2 O2 + 2 H+ + echinocandin D => 2 H2O + 2 NADP + echinocandin C (rxn42972)